Curated chemical-gene interactions, Comparative Toxicogenomics Database
Organism: Mus musculus

Interactions in context:
- the compound binds to and results in decreased activity of ERN1 protein (PMID 25164867)

Compound: OICR464 (MeSH C000604515)
